Reaction: D-cellobiono-1,5-lactone (MNXM2353) + H2O2 (MNXM732620) = beta-cellobiose (MNXM726890) + O2 (MNXM735438)
Mass and charge balanced.

The same reaction in each source database:
- ModelSEED: O2 + beta-Cellobiose = H2O2 + Cellobiose-1,5-lactone

Names: Cellobiose:oxygen 1-oxidoreductase; R01442; cellobiose dehydrogenase (acceptor)
EC numbers: 1.1.99.18 (cellobiose dehydrogenase (acceptor))
Source identifiers: ModelSEED rxn15198
MetaNetX MNXR173201
